MUTED: innate immunity interactions
Curated in InnateDB. Organism: Homo sapiens.

APP physically associates with MUTED (physical association). protein array, PMID 21832049